A KEGG ortholog group

## Functional classification
KEGG Orthology (KO) > Not Included in Pathway or Brite > Poorly characterized > Function unknown

This ortholog is uncharacterized protein.
KEGG ortholog K09161

## Genes in model organisms
Escherichia coli K-12 MG1655: yfbU

## Cross-references
COG: COG3013
